# hydroxymandelonitrile lyase
EC 4.1.2.11
Class: Lyases > Carbon-carbon lyases > Aldehyde-lyases
Systematic name: (S)-4-hydroxymandelonitrile 4-hydroxybenzaldehyde-lyase (cyanide-forming)
Also called: hydroxynitrile lyase; oxynitrilase; Sorghum hydroxynitrile lyase; (S)-4-hydroxymandelonitrile hydroxybenzaldehyde-lyase

Reaction
  (S)-4-hydroxymandelonitrile = cyanide + 4-hydroxybenzaldehyde

Reactions in KEGG
  Cyanohydrin <=> Cyanide ion + Aldehyde (R01409)
  Cyanohydrin <=> Ketone + Cyanide ion (R02811)
  (S)-4-Hydroxymandelonitrile <=> Hydrogen cyanide + 4-Hydroxybenzaldehyde (R02676)

Substrates
  (S)-4-hydroxymandelonitrile

Products
  cyanide; 4-hydroxybenzaldehyde

Pathways
  Cyanoamino acid metabolism (map00460)
  Metabolic pathways (map01100)
  Biosynthesis of secondary metabolites (map01110)

Comment
  Does not accept aliphatic hydroxynitriles, unlike EC 4.1.2.10 [(R)-mandelonitrile lyase], EC 4.1.2.46 [aliphatic (R)-hydroxynitrile lyase] and EC 4.1.2.47 [(S)-hydroxynitrile lyase].

Orthologs
  hydroxymandelonitrile lyase (K08249)

History
  EC 4.1.2.11 created 1965, modified 1999

References
  Bove C and Conn EE. Metabolism of aromatic compounds in higher plants. II. Purification and properties of the oxynitrilase of Sorghum vulgare. J Biol Chem 236:207-210 (1961)
  Seely MK et al. The metabolism of aromatic compounds in higher plants. 8. On the requirement of hydroxynitrile lyase for flavin. J Biol Chem 241:4457-62 (1966) PMID:5922969
